# TRDV2
Organism: Homo sapiens
Identifier: A0JD36
Protein name: T cell receptor delta variable 2

Regulation collected from pathway and interaction resources:
- FOXP3 (Forkhead box protein P3) regulates transcription of TRDV2 [HTRIdb; PMID 20554955]

Intercellular roles and location: plasma membrane, receptor